maleate(in) + citrate(out) = maleate(out) + citrate(in)
Rhea reaction RHEA:72491

Left side:
- maleate [maleate(2−)] (inside): CHEBI:30780; formula C4H2O4, charge -2; SMILES O=C([O-])/C=C\C(=O)[O-]
- citrate [citrate(3−)] (outside): CHEBI:16947; formula C6H5O7, charge -3; SMILES O=C([O-])CC(O)(CC(=O)[O-])C(=O)[O-]
Right side:
- maleate [maleate(2−)] (outside): CHEBI:30780; formula C4H2O4, charge -2; SMILES O=C([O-])/C=C\C(=O)[O-]
- citrate [citrate(3−)] (inside): CHEBI:16947; formula C6H5O7, charge -3; SMILES O=C([O-])CC(O)(CC(=O)[O-])C(=O)[O-]
Reaction SMILES (left to right): O=C([O-])/C=C\C(=O)[O-].O=C([O-])CC(O)(CC(=O)[O-])C(=O)[O-]>>O=C([O-])/C=C\C(=O)[O-].O=C([O-])CC(O)(CC(=O)[O-])C(=O)[O-]
Status: approved, transport across a membrane, chemically balanced.

Enzymes curated in Swiss-Prot (6 proteins, 5 organisms):
- Homo sapiens (Human): SLC25A1, Tricarboxylate transport protein, mitochondrial (P53007; experimental; PMID:29031613)
- Bos taurus (Bovine): SLC25A1, Tricarboxylate transport protein, mitochondrial (P79110; by similarity)
- Danio rerio (Zebrafish) (Brachydanio rerio): slc25a1b, Tricarboxylate transport protein B, mitochondrial (F1R4U0; by similarity); slc25a1a, Tricarboxylate transport protein A, mitochondrial (Q6PGY3; by similarity)
- Mus musculus (Mouse): Slc25a1, Tricarboxylate transport protein, mitochondrial (Q8JZU2; by similarity)
- Rattus norvegicus (Rat): Slc25a1, Tricarboxylate transport protein, mitochondrial (P32089; by similarity)

Literature: PMID:29031613
